Il21 (MGI:MGI:1890474)
Organism: Mus musculus
Type: Gene Ontology causal activity model

Annotated activities:
- Il21 has cytokine receptor binding [PMID 11081504]
- Il21 acts causally upstream of or within positive regulation of natural killer cell differentiation (occurs in bone marrow) [PMID 14764669]
- Il21 acts causally upstream of or within positive regulation of type II interferon production [PMID 14764669]
- Il21 acts causally upstream of or within positive regulation of cell population proliferation [GO_REF:0000008]
- Il21 acts causally upstream of or within positive regulation of T cell proliferation [GO_REF:0000008]
- Il21 acts causally upstream of or within positive regulation of natural killer cell cytokine production [PMID 14764669]
- Il21 acts causally upstream of or within positive regulation of natural killer cell mediated cytotoxicity [PMID 14764669]
- Il21 acts causally upstream of or within positive regulation of tyrosine phosphorylation of STAT protein [GO_REF:0000008]
- Il21 acts causally upstream of or within positive regulation of interleukin-10 production [PMID 14764669]
- Il21 acts causally upstream of or within positive regulation of B cell proliferation [GO_REF:0000008]